Organism: Arabidopsis thaliana
Source: GreenCells
Tissue: seed

Markers from single-cell data (lncRNA) (121):
- AT1G79529 (ncRNA)
- AT1G08553 (ncRNA)
- AT2G04575 (ncRNA)
- AT2G06305 (ncRNA)
- STRG.13025
- AT5G04925 (ncRNA)
- STRG.12450
- ATHA_LNC000204
- STRG.8675
- AT1G04287 (ncRNA)
- STRG.13525
- STRG.13507
- AT4G05965 (ncRNA)
- ATHA_LNC000243
- STRG.13401
- AT3G07955 (ncRNA)
- AT5G01795 (ncRNA)
- AT3G07965 (ncRNA)
- AT4G06165 (ncRNA)
- AT3G03945 (ncRNA)
- AT4G06675 (ncRNA)
- AT2G09285 (ncRNA)
- AT3G03465 (ncRNA)
- AT1G08397 (ncRNA)
- ATHA_LNC000641
- AT5G01105 (ncRNA)
- STRG.15385
- ATHA_LNC000216
- AT3G01805 (ncRNA)
- AT1G09507 (ncRNA)
- AT4G05980 (ncRNA)
- AT1G09653 (ncRNA)
- STRG.23236
- STRG.3891
- AT4G34332 (ncRNA)
- AT1G06427 (ncRNA)
- AT4G06415 (ncRNA)
- AT3G02345 (ncRNA)
- ATHA_LNC000264
- ATHA_LNC000487
- STRG.19711
- AT3G22072 (ncRNA)
- STRG.14339
- ATHA_LNC000223
- AT5G08165 (ncRNA)
- AT1G06567 (ncRNA)
- ATHA_LNC000064
- AT3G04185 (ncRNA)
- AT1G05313 (ncRNA)
- AT1G05163 (ncRNA)
- AT1G04973 (ncRNA)
- STRG.1704
- AT1G04587 (ncRNA)
- STRG.16891
- EL1324
- AT4G04565 (ncRNA)
- ATHA_LNC000537
- AT5G05895 (ncRNA)
- AT1G80325 (ncRNA)
- STRG.12956
- STRG.12724
- AT1G06907 (ncRNA)
- AT1G06747 (ncRNA)
- AT4G04077 (ncRNA)
- ATHA_LNC000597
- AT5G02335 (ncRNA)
- STRG.6894
- ATHA_LNC000030
- ATHA_LNC000307
- AT1G05267 (ncRNA)
- STRG.9305
- STRG.7588
- AT4G25885 (ncRNA)
- AT1G04387 (ncRNA)
- ATHA_LNC000132
- AT5G05685 (ncRNA)
- AT1G04383 (ncRNA)
- AT2G09490 (ncRNA)
- AT1G06097 (ncRNA)
- AT3G08035 (ncRNA)
- AT3G20978 (ncRNA)
- AT2G04695 (ncRNA)
- ATHA_LNC000587
- AT5G05755 (ncRNA)
- AT3G01025 (ncRNA)
- AT2G08625 (ncRNA)
- ATHA_LNC000185
- AT5G02125 (ncRNA)
- AT5G03045 (ncRNA)
- AT4G06900 (ncRNA)
- AT3G02325 (ncRNA)
- AT5G07005 (ncRNA)
- STRG.20331
- AT4G06965 (ncRNA)
- AT3G03815 (ncRNA)
- AT3G03705 (ncRNA)
- AT5G04355 (ncRNA)
- ATHA_LNC000392
- AT1G04577 (ncRNA)
- AT2G09200 (ncRNA)
- AT5G03275 (ncRNA)
- ATHA_LNC000403
- AT1G07547 (ncRNA)
- AT2G04875 (ncRNA)
- ATHA_LNC000320
- AT1G33415 (ncRNA)
- AT4G04345 (ncRNA)
- AT4G06085 (ncRNA)
- ATHA_LNC000436
- STRG.21318
- STRG.968
- STRG.3280
- STRG.3161
- ATHA_LNC000066
- AT1G05543 (ncRNA)
- AT3G05395 (ncRNA)
- AT1G06757 (ncRNA)
- ATHA_LNC000035
- AT1G09537 (ncRNA)
- AT1G08513 (ncRNA)
- ATHA_LNC000521

Cell type: CZE, seed
